iIS312: Proline Metabolism
Organism: Trypanosoma cruzi Dm28c
4 reactions and 2 genes.

1. D1 pyrroline 5 carboxylate dehydrogenase  mitochondrial (PYR5CDm), EC 1.5.1.12
   L-Glutamate 5-semialdehyde + H2O + Nicotinamide adenine dinucleotide phosphate -> L-Glutamate + 2 H+ + Nicotinamide adenine dinucleotide phosphate - reduced  (mitochondria)
   Genes: TCDM_09940

2. L glutamate 5 semialdehyde dehydratase  reversible  mitochondrial (G5SADrm)
   L-Glutamate 5-semialdehyde <-> 1-Pyrroline-5-carboxylate + H2O + H+  (mitochondria)

3. 1 pyrroline 5 carboxylate dehydrogenase  mitochondrial (P5CDm), EC 1.5.1.12, 1.2.1.88
   1-Pyrroline-5-carboxylate + 2 H2O + Nicotinamide adenine dinucleotide -> L-Glutamate + H+ + Nicotinamide adenine dinucleotide - reduced  (mitochondria)
   Genes: TCDM_09940

4. Proline oxidase  NAD   mitochondrial (PRO1xm), EC 1.5.1.2, 1.5.99.8
   Nicotinamide adenine dinucleotide + L-Proline -> 1-Pyrroline-5-carboxylate + 2 H+ + Nicotinamide adenine dinucleotide - reduced  (mitochondria)
   Genes: TCDM_02525